SynGO synapse annotation of Rps26
GO-CAM causal activity model. Organism: Mus musculus.
Rationale: 18/5/2018 Pim rule: NAS_CPLX_1 rationale: Ribosomes are present in the axonal compartment (Fig.1, RL22 used as marker protein using the RiboTag mouse line; electron and fluorescence microscopy) and protein translation is shown to occur in this compartment (PMID:27321671). RS26 is a generally accepted constituent of the ribosome. No functions of RS26 are known independent from the ribosomal complex. Inference to term "ribosome (GO:0005840)" part_of "presynapse (GO:0098793)" is trivial. C_ref CC: SynGO ID #1681 ("presynaptic ribosome") P_inf CC: SynGO ID #3211 P_inf CC additional: - Distler et al.(2014), PMID:25211037, Table S1, prep:synapse Complex membership: RS26 protein is a fixed member of the 40S ribosomal subunit complex. - Shown in crystal structure (PMID:28138070, see Fig.1, name: es26) - GO annotations to "structural constituent of ribosome (GO:0003735)" (ISO and IEA). Experimental description: "In-depth protein profiling of the postsynaptic density from mouse hippocampus using data-independent acquisition proteomics."

Annotated activities:
1. activity of Rps26 [author statement without traceable support: PMID 25211037]
   occurs in: ribosome (part of presynapse) [PMID 25211037]

Gene products: Rps26